Possible Homo sapiens genes, matched automatically to the figure's text: HLA-DRB1, PTER, POR, UNG

Caption: Protein lysates were obtained from hTERT-BJ1 fibroblasts after 48 h treatment with azathioprine, taxol or vehicle. Peptides obtained after trypsin digestion were analysed via LC-MS/MS on an LTQ-Orbitrap XL mass spectrometer. Label-free quantitative proteomics was used to detect changes in protein abundances across vehicle-treated and drug-treated fibroblast extracts. The proteomics data sets were further analysed using Ingenuity Pathway Analysis and a cancer survival analysis tool (kmplot.com).
Paper: Proteomic identification of prognostic tumour biomarkers, using chemotherapy-induced cancer-associated fibroblasts. Maria Peiris-Pagès, et al. Aging (Albany NY). 2015 Oct;7(10):816-838. PMC4637208, F2
Pathway figure: Proteomic identification of prognostic tumour biomarkers, using chemotherapy-induced cancer-associated fibroblasts
